Proposed reaction pathway for the bromination of STS by NBS
Utilization of N-Bromosuccinimide as a Brominating Agent for the Determination of Sumatriptan Succinate in Bulk Drug and Tablets. Kudige N. Prashanth, et al. Int J Anal Chem. 2013;2013:934357. PMC3723360, SF1
